FEM1B: pathway-derived functional interactions
Reactome functional interaction network. Organism: Homo sapiens.

FEM1B is acted on by [catalysis] COPS2, COPS3, COPS4, COPS5, COPS6, COPS7A, COPS7B, COPS8, GPS1.
FEM1B is acted on by [expression control] FOXA1.
FEM1B is functionally linked, without direction, to [same complex, shared input] CAND1, CCDC22, COMMD1, NEDD8, UBE2M.
FEM1B is functionally linked, without direction, to [same complex] CUL2, ELOB, ELOC, RBX1.